Class: enzyme

Ligands:
1. compound 24 [PMID: 23441572] (inhibitor, inhibition; pIC50 8.7-9.0; human; PMID 23441572)
2. pexmetinib (inhibitor, inhibition; pIC50 8.0; human; PMID 27287719)
3. risvodetinib (inhibitor, inhibition; pIC50 7.1; human)

Target: ABL proto-oncogene 2, non-receptor tyrosine kinase
Family: Abl family
Genes: human ABL2; mouse Abl2; rat Abl2